Signaling pathway involved in the neuroprotection of rhynchophylline
Neuroprotection Against MPP+-Induced Cytotoxicity Through the Activation of PI3-K/Akt/GSK3β/MEF2D Signaling Pathway by Rhynchophylline, the Major Tetracyclic Oxindole Alkaloid Isolated From Uncaria rhynchophylla. Shengquan Hu, et al. Front Pharmacol. 2018;9:768. PMC6060423, F7

A schematic diagram shows the signaling pathway involved in the neuroprotection of rhynchophylline. In response to MPP+ challenge, rhynchophylline activated PI3-kinase/Akt pathway to inhibit GSK3β, leading to the nuclear translocation of MEF2D and neuronal survival.

Text mining of the figure suggests these Homo sapiens genes: MPZ, MPHOSPH6, PIK3CA, PIK3CB, PIK3CD, PIK3CG, PIK3R3, PIK3R4, PIK3R5, PIK3R6, PIK3R1, PIK3R2, AKT1, AKT2, AKT3, GSK3B, MEF2D
